Caption: The biosynthetic pathway of oleandomycin. (A) OleP is active during the final steps of the biosynthesis of the antibiotic oleandomycin, where it catalyzes a reaction of epoxidation at the C8-C8a bond of the macrolactone ring. According to Gaisser et al. [], OleP may introduce the epoxide function both to the aglycone and to the C3-monoglycosylated intermediates, splitting the process into two parallel pathways. In the figure, the pathways are distinguished by continuous and dotted arrows, respectively representing the epoxidation occurring on the aglycone intermediate DEO and the one performed on the monoglycosylated L-O-DEO. (B) The chemical structure of 6DEB and L-rhamnose are reported. A black square indicates the different substituent group at C13 of 6DEB with respect to DEO.
Paper: Dissecting the Cytochrome P450 OleP Substrate Specificity: Evidence for a Preferential Substrate. Giacomo Parisi, et al. Biomolecules. 2020 Oct;10(10):1411. PMC7600006, F1
Pathway figure: Biosynthetic pathway of oleandomycin
